impaired, Hive thermoregulation leads to Death/Failure, Colony
Key event relationship 574, AOP-Wiki
Upstream event: impaired, Hive thermoregulation
Downstream event: Death/Failure, Colony

Part of:
- Nicotinic acetylcholine receptor activation contributes to accumulation of damaged mitochondrial DNA and leads to colony loss/failure (AOP 80)
- Suppression of immune system contributes to impaired development and leads to colony loss/failure (AOP 84)